Pyridoxine 5'-phosphate biosynthesis in Caulobacter vibrioides (strain NA1000 / CB15N) (Caulobacter crescentus)

Class: Cofactor biosynthesis

Sub-pathway: pyridoxine 5'-phosphate from D-erythrose 4-phosphate
Step 5 of 5: Pyridoxine 5'-phosphate synthase, gene pdxJ (CCNA_01626), UniProt B8H623, EC 2.6.99.2
  3-amino-2-oxopropyl phosphate + 1-deoxy-D-xylulose 5-phosphate = pyridoxine 5'-phosphate + phosphate + 2 H2O + H(+) [RHEA:15265]
  Location: Cytoplasm
  Evidence for the pathway: by sequence model
